STK4 (Homo sapiens): relations recorded in Comparative Toxicogenomics Database
Gene-to-gene relations here were derived automatically, often by joining two papers through a shared chemical. They need not mean that one gene acts on the other.

STK4 changes the state of PTK2 [PMID 16778179].
STK4 has its expression controlled by NOG [PMID 27188386].
STK4 is affected by (-)-demecolcine [PMID 23649840]; (-)-epigallocatechin 3-gallate [PMID 22079256]; (20S)-ginsenoside Rg3 [PMID 31916386]; 2,3,7,8-tetrachlorodibenzodioxine [PMID 12377990]; 2-methylcholine [PMID 21179406]; Copper [PMID 30911355]; FR900359 [PMID 37730182]; Lactic Acid [PMID 30851411]; Licochalcone A [PMID 34845814]; N(alpha)-methyl-L-tryptophan [PMID 31054353]; Vincristine [PMID 23649840]; Vitamin E [PMID 19244175]; acrolein [PMID 32845096]; aflatoxin B1 [PMID 19770486, 21641981]; all-trans-retinoic acid [PMID 33167477]; benzo[a]pyrene [PMID 33278487]; benzo[a]pyrene diol epoxide I [PMID 19150397, 20018196]; bortezomib [PMID 16778179]; chelator [PMID 30911355]; copper(II) sulfate [PMID 19549813]; coumestrol [PMID 19167446]; dorsomorphin [PMID 27188386]; doxorubicin [PMID 29803840]; irinotecan [PMID 15956246, 18927307]; ivermectin [PMID 32959892].
STK4 is affected by leptomycin B [PMID 16778179]; methylmercury chloride [PMID 23179753, 26272509, 27188386]; nickel atom [PMID 24768652, 25583101]; ozone [PMID 32845096]; paracetamol [PMID 22230336, 27761495]; potassium chromate [PMID 22079256]; sodium arsenite [PMID 28589171]; sunitinib [PMID 31533062]; torcetrapib [PMID 23228038]; trichostatin A [PMID 24935251, 28542535]; valproic acid [PMID 23179753, 25979313, 28001369, 29154799].